MNXR180422: Acyl-CoA Synthetase

Reaction: hexadecanoate (MNXM108) + ATP (MNXM3) + CoA (MNXM727276) = diphosphate (MNXM11) + Carbon (MNXM16525) + AMP (MNXM728294)
Not balanced or not checked.
Compounds:
- hexadecanoate (MNXM108; chebi:7896), C16H31O2, charge -1, SMILES CCCCCCCCCCCCCCCC(=O)[O-]
- ATP (MNXM3; chebi:30616), C10H12N5O13P3, charge -4, SMILES NC1=NC=NC2=C1N=CN2[C@@H]1O[C@H](COP(=O)([O-])OP(=O)([O-])OP(=O)([O-])[O-])[C@@H](O)[C@H]1O
- CoA (MNXM727276; chebi:57287), C21H32N7O16P3S, charge -4, SMILES CC(C)(COP(=O)([O-])OP(=O)([O-])OC[C@H]1O[C@@H](N2C=NC3=C2N=CN=C3N)[C@H](O)[C@@H]1OP(=O)([O-])[O-])[C@@H](O)C(=O)NCCC(=O)NCCS
- diphosphate (MNXM11; chebi:33019), HO7P2, charge -3, SMILES [H]OP(=O)([O-])OP(=O)([O-])[O-]
- Carbon (MNXM16525; keggC:C06265)
- AMP (MNXM728294; chebi:456215), C10H12N5O7P, charge -2, SMILES NC1=NC=NC2=C1N=CN2[C@@H]1O[C@H](COP(=O)([O-])[O-])[C@@H](O)[C@H]1O
EC numbers: 6.2.1.3 (long-chain-fatty-acid--CoA ligase)

The same reaction in each source database:
- ModelSEED rxn33911 (Acyl-CoA Synthetase; JM_Cre_200): ATP + CoA + Palmitate = PPi + AMP + C
